Pathway figure: Schematic representation of low temperature signal transduction assembled from reviews published by  and
Paper: Consensus by Democracy. Using Meta-Analyses of Microarray and Genomic Data to Model the Cold Acclimation Signaling Pathway in Arabidopsis. Catherine Benedict, et al. Plant Physiol. 2006 Aug;141(4):1219-1232. PMC1533918, F1
Candidate Homo sapiens genes, from OCR of the figure and alias matching: CCR1, ICE1

Caption: Schematic representation of low temperature signal transduction assembled from reviews published by and . Protein TFs are represented by ovals while TF regulons are represented by “REG” boxes. Where reported, the consensus sequences (cis-elements) bound by the upstream TF are shown as color-coded boxes within the promoter space (solid line) preceding the REG box or TF gene coding sequence (blue box, DRE; green box, ICEr1; pink box, ICEr2; and yellow box, EP2). Regulatory connections are mapped using triangular arrowheads to represent gene activation and flattened arrowheads to represent gene repression. Dashed arrows represent regulatory connections with experimental support but accomplished by unknown (and possibly posttranscriptional) mechanisms. Protein phosphorylation events, where known, are indicated by circles attached to the protein TFs. Genes modeled (and corresponding Arabidopsis Genome Initiative no.) are ICE1, AT3G26744; ZAT12, AT5G59820; HOS9, AT2G01500; CBF2, AT4G25470; CBF1, AT4G25490; CBF3, AT4G25480; ZAT10, AT1G27730; RAP2.1, AT1G46768; and RAP2.6, AT1G43160.
